Rix1p complex
Organism: Saccharomyces cerevisiae S288C
Source: CYC2008 curated catalogue

Subunits:
IPI1
IPI3
RIX1

Method: Affinity Capture-MS
References: PMID 15260980